IMP biosynthesis via de novo pathway in Hyphomonas neptunium (strain ATCC 15444)

Class: Purine metabolism

Sub-pathway: 5-amino-1-(5-phospho-D-ribosyl)imidazole-4-carboxamide from 5-amino-1-(5-phospho-D-ribosyl)imidazole-4-carboxylate
Step 1 of 2: Phosphoribosylaminoimidazole-succinocarboxamide synthase, gene purC (HNE_2605), UniProt Q0BYZ9, EC 6.3.2.6
  5-amino-1-(5-phospho-D-ribosyl)imidazole-4-carboxylate + L-aspartate + ATP = (2S)-2-[5-amino-1-(5-phospho-beta-D-ribosyl)imidazole-4-carboxamido]succinate + ADP + phosphate + 2 H(+) [RHEA:22628]
  Evidence for the pathway: by sequence model
